MNXR110463: reaction in the MetaNetX namespace

Reaction: 2 DHK-OH = actinorhodin
Not balanced or not checked.
Compounds:
- DHK-OH (MNXM11347; chebi:81704), C16H16O7, charge 0, SMILES C[C@H]1O[C@H](CC(=O)O)CC2=C(O)C3=C(O)C=CC(O)=C3C(O)=C21
- actinorhodin (MNXM1371667; chebi:2448), C32H26O14, charge 0, SMILES C[C@H]1O[C@H](CC(=O)O)CC2=C1C(=O)C1=C(C2=O)C(O)=CC(C2=C(O)C3=C(C(=O)C4=C(C3=O)[C@@H](C)O[C@H](CC(=O)O)C4)C(O)=C2)=C1O

The same reaction in each source database:
- KEGG R06697: 2 DHKred-OH <=> Actinorhodin
- ModelSEED rxn39760: 2 DHK-OH = 6 H+ + Actinorhodin
